Organism: Penicillium polonicum IBT 4502
Core enzymes: HR-PKS

Genes, in cluster order
- verC1 (PENPOL_c002G07872; OQD69144.1; 805 aa, -): FAD-dependent monooxygenase VerC1
- verB (PENPOL_c002G01780; OQD68888.1; 228 aa, +): methyltransferase VerB
- verC2 (PENPOL_c002G07909; OQD69870.1; 466 aa, +): FAD-dependent monooxygenase VerC2
- verU1 (PENPOL_c002G01858; OQD69720.1; 367 aa, -): epoxide hydrolase VerU1
- verH (PENPOL_c002G07307; OQD69071.1; 538 aa, +): cytochrome P450 monooxygenase VerH
- verA (PENPOL_c002G03804; OQD69647.1; 2566 aa, +): polyketide synthase VerA
- verF (PENPOL_c002G07024; OQD68940.1; 730 aa, -): transcription factor VerF
- verU2 (PENPOL_c002G03902; OQD69889.1; 111 aa, -): hypothetical protein VerU2
- verU3 (PENPOL_c002G01050; OQD69759.1; 214 aa, +): hypothetical protein VerU3
- verG (PENPOL_c002G05667; OQD69357.1; 433 aa, +): acyltransferase VerG

References: PMID 34093475, doi:10.3389/fmicb.2021.660871

The cluster makes verrucosidin (FunBGCs FBGC00276).